Pathway figure: Transcriptional response of frc and oxc to pH 5.5, pH 4.5, and 1% (70 mM) ammonium oxalate (pH 6.8) in MRS broth after 30 min
Paper: Transcriptional and Functional Analysis of Oxalyl-Coenzyme A (CoA) Decarboxylase and Formyl-CoA Transferase Genes from Lactobacillus acidophilus. M. Andrea Azcarate-Peril, et al. Appl Environ Microbiol. 2006 Mar;72(3):1891-1899. PMC1393175, FIG. 3

Caption: Transcriptional response of frc and oxc to pH 5.5, pH 4.5, and 1% (70 mM) ammonium oxalate (pH 6.8) in MRS broth after 30 min. The solid rectangles indicate ≥twofold-higher expression, the cross-hatched rectangles indicate a ≥twofold reduction in expression (P < 0.05), and the open rectangles indicate values of gene expression that are not statistically different from values obtained under the control conditions (L. acidophilus incubated in fresh MRS broth for 30 min). Plus and minus signs indicate that the experiment was carried out in the presence and in the absence of oxalate, respectively. The proposed metabolic pathway of oxalate decarboxylation by L. acidophilus is also shown. The structures of the compounds were obtained from the website http://www.genome.jp/kegg/kegg2.html.
